# CATSPERD
Organism: Homo sapiens

Complexes listed under this subunit:
- CatSperChannel1dg: CATSPERD, CATSPER1 [CellChatDB, CellPhoneDB]
- CatSperChannel2dg: CATSPERD, CATSPER2 [CellChatDB, CellPhoneDB]
- CatSperChannel3dg: CATSPERD, CATSPER3 [CellChatDB, CellPhoneDB]
- CatSperChannel4dg: CATSPER4, CATSPERD [CellChatDB, CellPhoneDB]
- CatSpermasome complex: EFCAB9, CATSPERH, CATSPERQ, CATSPERE, CATSPERG, CATSPER4, CATSPERD, CATSPER3, CATSPER1, CATSPER2, CATSPERB, CATSPERZ [ComplexPortal; PMID 14755292, 38165034, 19516020, 34225353, 30239785]